Pathway: N(7)-methylguanine-tRNA biosynthesis
Organism: Xanthomonas citri pv. citri (strain 306)

Class: tRNA modification

Member: tRNA (guanine-N(7)-)-methyltransferase, gene trmB (XAC3303), UniProt Q8PHF4, EC 2.1.1.33
  guanosine(46) in tRNA + S-adenosyl-L-methionine = N(7)-methylguanosine(46) in tRNA + S-adenosyl-L-homocysteine [RHEA:42708]
  Function: Catalyzes the formation of N(7)-methylguanine at position 46 (m7G46) in tRNA.
  Evidence for the pathway: by sequence model
